Cndp2: innate immunity interactions
Curated in InnateDB. Organism: Mus musculus.

- Cndp2 cleaves FLG (protein cleavage; FLG as enzyme target, Cndp2 as enzyme). cleavage assay, PMID 9008230